MNXR153789: Efflux of 13-O-desmethyl tacrolimus into intestinal lumen by ABC transporter

Reaction: H(+) (MNXM1) [side 1] + ADP (MNXM40333) [side 1] + 13-O-desmethyl tacrolimus, 13-DMT or M-I (MNXM744403) [side 2] + phosphate (MNXM9) [side 1] = ATP (MNXM3) [side 1] + 13-O-desmethyl tacrolimus, 13-DMT or M-I (MNXM744403) [side 1] + H2O (WATER) [side 1]
Mass and charge balanced. Transport between compartments.

The same reaction in each source database:
- BiGG 13DMTtu (Efflux of 13-O-desmethyl tacrolimus into intestinal lumen by ABC transporter): ADP C10H12N5O10P2 [cytosol] + H+ [cytosol] + Phosphate [cytosol] + 13-O-desmethyl tacrolimus, 13-DMT or M-I [extracellular] = ATP C10H12N5O13P3 [cytosol] + H2O H2O [cytosol] + 13-O-desmethyl tacrolimus, 13-DMT or M-I [cytosol]
- VMH 13DMTtu: Water [cytosol] + ATP [cytosol] + 13-O-desmethyl tacrolimus, 13-DMT or M-I [cytosol] => h [cytosol] + ADP [cytosol] + hydrogenphosphate [cytosol] + 13-O-desmethyl tacrolimus, 13-DMT or M-I [extracellular]
